Reaction: L-asparagine zwitterion (CHEBI:58048) + water (CHEBI:15377) => L-aspartate(1-) (CHEBI:29991) + ammonium (CHEBI:28938)

Catalytic residues:
- Glu294 (Glu3294 in PDB 1djo chain B, CATH 3.40.50.40): hydrogen bond acceptor, proton acceptor, proton donor, proton relay
- Thr20 (Thr1020 in PDB 1djo chain A, CATH 3.40.50.1170): covalently attached, hydrogen bond acceptor, hydrogen bond donor, nucleofuge, nucleophile, proton acceptor, proton donor
- Tyr34 (Tyr1034 in PDB 1djo chain A, CATH 3.40.50.1170): hydrogen bond acceptor, hydrogen bond donor, proton acceptor, proton donor, proton relay
- Thr100 (Thr1100 in PDB 1djo chain A, CATH 3.40.50.1170): hydrogen bond acceptor, hydrogen bond donor
- Asp101 (Asp1101 in PDB 1djo chain A, CATH 3.40.50.1170): hydrogen bond acceptor
- Lys173 (Lys1173 in PDB 1djo chain A, CATH 3.40.50.1170): hydrogen bond acceptor, hydrogen bond donor

Mechanism proposal 1 (rating 3 of 3): Tyr 1034 is polarised by Glu 3294 B and facilitates proton abstraction from Thr 1020 and its transfer to the substrate. Nucleophilic attack by Thr 1020 proceeds on the carbonyl carbon and this forms a tetrahedral intermediate, which collapses using Tyr 1034 as a general acid/base catalyst, and activation by Glu 3294 B with release of ammonia as a by-product. Hydrolysis occurs using Thr 1100 to activate water as a nucleophile to attack the carbonyl carbon, which is activated by Tyr 1034. By general acid/base catalysis of Tyr 1034 and activation by Glu 3294 B the tetrahedral intermediate again collapses to break the acyl-enzyme linkage and release the product.
Step 1. Glu3294B deprotonates Tyr1034, which in turn deprotonates Thr1020. Thr1020 then initiates a nucleophilic attack upon the amide carbon of L-asparagine in an addition reaction. The oxyanion formed deprotonates Glu3294B.
Step 2. Glu1294B deprotonates the hydroxyl formed from the oxyanion, initiating the elimination of ammonia, which gains a proton from Glu1294B.
Step 3. The Asp-Lys-Thr triad activates water, which initiates a nucleophilic attack on the carbonyl carbon of the covalently attached intermediate. The formed oxyanion deprotonates the water which attacked.
Step 4. Glu1294B deprotonates the hydroxyl formed from the oxyanion, initiating the elimination of Thr1020, which in turn deprotonates Tyr1034, which then deprotonates Glu1294B.
Chemical components: bimolecular nucleophilic addition, enzyme-substrate complex formation, intermediate terminated, bimolecular elimination, overall product formed, native state of enzyme regenerated, proton relay, enzyme-substrate complex cleavage, intermediate collapse, deamination, overall reactant used, intermediate formation, proton transfer
References: (PMID:10684596)

The enzyme is glutamin-(asparagin-)ase (EC 3.5.1.38), M-CSA entry 29. Reference protein: ansB (P10182) of Pseudomonas sp. (strain ATCC 29598 / 7A).
Glutaminase-asparaginase catalyses the hydrolysis of D and L isomers of glutamine and asparagine. Glutaminase-asparaginase belongs to a family of related amidohydrolases, in a less specific class that catalyses the hydrolysis of glutamine to glutamic acid and asparagine to aspartic acid with similar efficiency. They are mechanistically similar to trypsin.
